# (S)-1-Phenylethanol + Oxygen + NADH + H+ <=> Acetophenone + NAD+ + 2 H2O
KEGG reaction R05426

## Equation
(S)-1-Phenylethanol + Oxygen + NADH + H+ <=> Acetophenone + NAD+ + 2 H2O

## Compounds
H2O (C00001, H2O)
NAD+ (C00003, C21H28N7O14P2)
NADH (C00004, C21H29N7O14P2)
Oxygen (C00007, O2)
H+ (C00080, H)
Acetophenone (C07113, C8H8O)
(S)-1-Phenylethanol (C11348, C8H10O)

## Substrate-product pairs
NAD+ / NADH (RC00001)
Acetophenone / (S)-1-Phenylethanol (RC01377)

## Pathways
Ethylbenzene degradation (map00642)
Microbial metabolism in diverse environments (map01120)

## Enzymes
naphthalene 1,2-dioxygenase (EC 1.14.12.12)

## Orthologs
naphthalene 1,2-dioxygenase ferredoxin component (nahAb, nagAb, K14578)
naphthalene 1,2-dioxygenase subunit alpha (nahAc, ndoB, K14579)
naphthalene 1,2-dioxygenase subunit beta (nahAd, ndoC, K14580)
naphthalene 1,2-dioxygenase ferredoxin reductase component (nahAa, nagAa, K14581)

## Comment
Ref.:1. Appl Environ Microbiol  1996; 62(9): 3101-3106
